# RIM101 regulon (part 1 of 2)

Organism: Saccharomyces cerevisiae S288c
Source: YEASTRACT+
Targets: 2563 genes: 156 with DNA binding evidence, 2478 with expression evidence, 71 with both
Sign: positive means that the factor raises the gene's expression

Chip-on-chip (direct evidence; Lee 2002, PMID 12399584). Strain S288c. Condition: YPD medium; mid-log phase. Genes bound (17):
PAU8, SEO1, YAL065C, TDA8, MRX10, DPP1, PRP3, RSC8, ERJ5, DUG1, NNF2, RCY1, COS9, RIX7, VPS9, TUM1, YNCD0021C

ChIP (direct evidence; Lamb 2003, PMID 12509465). Strain YC11. Condition: Cells expressing Rim101-HAp grown to exponential phase in YPD medium. Genes bound (7):
SMP1, NRG1, PRB1, RIM8, MNN14, YOR389W, YPL277C

Chip-on-chip (direct evidence; Harbison 2004, PMID 15343339). Strain S288c. Condition: YPD medium; mid-log phase. Genes bound (7):
RNH202, MRX10, DPP1, ZIP1, PRP3, DUG1, MRX20

lacZ - wt vs mutant promoter sequence (direct evidence; Nishizawa 2010, PMID 20382759). Strain S288c. Condition: SD medium. Genes negatively regulated (1):
CLN2

ChIP (direct evidence; Zhao 2013, PMID 23933635). Strain S288c. Condition: Cells were grown up to A 600 1.0–1.5 in 50 ml SD-HIS medium. Nrg 1-HA was detected by the monoclonal anti-HA antibody. Genes bound (1):
NRG1

Chip-on-chip (direct evidence; Harbison 2004, PMID 15343339). Strain S288c. Genes bound (70):
FLO9, YCR018C-A, MAK32, HSP30, BUD31, AAD3, SOR2, HXT15, PRR2, TVP23, VTC5, SAC6, YDR133C, CCW22, YDR278C, HXT6, APT2, YDR442W, DSF1, ACA1, ERG26, MGA1, RPF1, IMA3, RPI1,
SGA1, YIR020C, IMA4, HXT9, RCY1, PRP21, CAL4, HXT16, YKR040C, UTH1, SOF1, LOT6, FRE8, RPS0B, YPS3, INA1, ATR1, SPO20, GID8, GAT2, EAR1, HOT1, YMR172C-A, DDR48, YMR173W-A,
ROY1, FET4, YNL285W, IST1, TCB2, FRE4, IMA2, HXT11, PAP2, MCH5, CIN2, POS5, ROX1, GLD1, YAL004W, FLO1, YBL029W, HSP26, YIL171W, HXT12

Chip-on-chip (direct evidence; Workman 2006, PMID 16709784). Strain S288c. Genes bound (60):
SAF1, PEX34, KAR4, FEN2, BPH1, REG1, IPK1, PEP7, DXO1, CTS2, SHE9, TMA20, ERG28, MAG1, YER186C, YER187W, DDI3, VEL1, ADE57, YGK1, CCM1, PEX35, HIP1, DAP2, GTT1,
FAR1, FRE2, COS9, COY1, NFU1, PTM1, CAF4, EMP46, RPS22B, TRM12, KAR5, COX7, TRM732, EGT2, CSL4, AVT4, ATG19, YOL013W-A, CMR2, ARF3, HSH49, IPL1, RKM1, ELP3, SEC16,
CMR3, YTH1, RPN7, RPC40, DBF20, SAW1, IST2, RFC5, BNA3, HSK3

Northern blot - wt vs TF mutant (indirect evidence; Lamb 2001, PMID 11050096). Strain SK1. Condition: Cells shifted from pH 4 to pH 8. Genes negatively regulated (5):
PHO12, FRE1, CTR3, PHO84, PHO11

lacZ - wt vs TF mutant (indirect evidence; Serrano 2002, PMID 12453218). Strain S288c. Condition: Alkaline pH stress; Cells cultivated in SC medium at pH 8. Genes positively regulated (1):
ENA1

Northern blot - wt vs TF mutant (indirect evidence; Lamb 2003, PMID 12509465). Strain SK1. Condition: Cells grown to exponential phase in YPD medium. Genes negatively regulated (7):
SMP1, YDL038C, NRG1, PRB1, RIM8, MNN14, CTS1

Microarray analysis - WT vs TF Deletion (indirect evidence; Lamb 2003, PMID 12509465). Strain TLY941. Condition: Yeast growth media (yeast-peptone-dextrose [YPD], yeast-peptone-acetate, and synthetic complete) were of standard composition. Genes negatively regulated (17):
SMP1, YDL038C, NRG1, PRB1, RIM8, ARN1, QDR2, MNN14, CTS1, SNO4, GOR1, YNL208W, KTR5, FDH1, YOR389W, YPL277C, YPL088W

Microarray analysis - WT vs TF Deletion (indirect evidence; Lamb 2003, PMID 12509465). Strain TLY941. Condition: Yeast growth media (yeast-peptone-dextrose [YPD], yeast-peptone-acetate, and synthetic complete) were of standard composition. Genes positively regulated (18):
YDL241W, YDR133C, MFA1, UTR2, SHC1, AGA2, YGR035C, COS8, WSC4, RIM101, BAR1, CWP1, FLO10, FET4, ENB1, RSB1, CIP1, YRO2

lacZ - wt vs TF mutant (indirect evidence; Lamb 2003, PMID 12509465). Strain SK1. Condition: Acidic pH; cells expressing Ena1-lacZ grown to exponential phase in YPD medium at pH 4. Genes positively regulated (1):
ENA1

lacZ - wt vs TF mutant (indirect evidence; Lamb 2003, PMID 12509465). Strain SK1. Condition: Alkaline pH; cells expressing Ena1-lacZ grown to exponential phase in YPD medium at pH 8. Genes positively regulated (1):
ENA1

lacZ - wt vs TF mutant (indirect evidence; Lamb 2003, PMID 12509465). Strain SK1. Condition: Acidic pH; cells expressing Zps1-lacZ grown to exponential phase in YPD medium at pH 4. Genes positively regulated (1):
ZPS1

lacZ - wt vs TF mutant (indirect evidence; Lamb 2003, PMID 12509465). Strain SK1. Condition: Alkaline pH; cells expressing Zps1-lacZ grown to exponential phase in YPD medium at pH 8. Genes positively regulated (1):
ZPS1

lacZ - wt vs TF mutant (indirect evidence; Rothfels 2005, PMID 16024810). Strain S288c. Condition: YPD medium; mid-log phase. Genes negatively regulated (1):
DIT1

lacZ - wt vs TF mutant (indirect evidence; Platara 2006, PMID 17023428). Strain DBY746. Condition: Cells grown in YPD until A660 of 0.5 to 0.7, alkaline stress was provoked by resuspending cells in YPD containing 50 nM TAPS adjusted to pH 8.0 by adding KOH. Genes positively regulated (1):
ENA1

lacZ - wt vs TF mutant (indirect evidence; Platara 2006, PMID 17023428). Strain DBY746. Condition: Cells grown in YPD until A660 of 0.5 to 0.7, resuspended in YPD medium adjusted to pH 6.3. Genes positively regulated (1):
ENA1

Northern blot - wt vs TF mutant (indirect evidence; Barrales 2008, PMID 18202364). Strain S288c. Condition: YPED Low glucose (0,2%) 2h. Genes positively regulated (1):
FLO11

Western blot - wt vs TF mutant (indirect evidence; Ikeda 2008, PMID 18287536). Strain SEY6210. Condition: wt versus TF mutant. Genes positively regulated (1):
RSB1

lacZ - wt vs TF mutant (indirect evidence; Jambhekar 2008, PMID 18595705). Strain S288c. Condition: YPD after 8h incubation in KAc. Genes negatively regulated (1):
IME1

Northern blot - wt vs TF mutant (indirect evidence; Weiss 2008, PMID 18806212). Strain S288c. Condition: Low glucose. Genes negatively regulated (1):
NRG1

Microarray analysis - wt vs TF mutant (indirect evidence; Mira 2009, PMID 19220866). Strain S288c. Condition: 20 mM propionic acid (cells cultivated in YNB (yeast nitrogen base), 2% glucose and 2.65 g/L NH4(SO4)2). Genes positively regulated (9):
ICS2, YDL241W, DFP4, MSN4, YOL014W, CIN5, BAG7, CIP1, JID1

Microarray analysis - wt vs TF mutant (indirect evidence; Mira 2009, PMID 19220866). Strain S288c. Condition: Exponential phase cells cultivated in YNB (yeast nitrogen base), 2% glucose and 2.65 g/L NH4(SO4)2. Genes negatively regulated (11):
SMP1, DIT1, RIM8, DUR3, MNN14, MNN4, YLL053C, AQY2, HPF1, YOR389W, YPL277C

Microarray analysis - wt vs TF mutant (indirect evidence; Mira 2009, PMID 19220866). Strain S288c. Condition: Exponential phase cells cultivated in YNB (yeast nitrogen base), 2% glucose and 2.65 g/L NH4(SO4)2. Genes positively regulated (16):
KNH1, AFR1, YDR133C, UTR2, COS8, EMA17, INO1, CWP1, YKR075C, SRL3, FET4, ENB1, ZPS1, MDH2, SMF1, SGE1

Microarray analysis - wt vs TF mutant (indirect evidence; Mira 2009, PMID 19220866). Strain S288c. Condition: 20 mM propionic acid (cells cultivated in YNB (yeast nitrogen base), 2% glucose and 2.65 g/L NH4(SO4)2). Genes negatively regulated (2):
NRG1, HSP26

RT-PCR - wt vs TF mutant (indirect evidence; Yazawa 2009, PMID 19243079). Strain YHU3201. Condition: Alkaline stress - 240 mM K2HPO4. Genes negatively regulated (2):
SMP1, NRG1

RT-PCR - wt vs TF mutant (indirect evidence; Yazawa 2009, PMID 19243079). Strain YHU3201. Condition: Alkaline stress - 240 mM K2HPO4. Genes positively regulated (2):
ENA1, RIM101

lacZ - wt vs TF mutant (indirect evidence; Piccirillo 2010, PMID 20038633). Strain S288c. Condition: SPO (sporulation) medium. Genes positively regulated (1):
IME2

RT-PCR - wt vs TF mutant (indirect evidence; Boysen 2010, PMID 20190076). Strain BY4741. Condition: wt vs DELTArim101 cells after a 120-min shift in YPD plus 0.1 M HEPES at pH 4.0 and pH 8.3. Genes negatively regulated (2):
SMP1, RIM8

lacZ - wt vs TF mutant (indirect evidence; Chavel 2010, PMID 20333241). Strain SIGMA1278b. Condition: FUS1-lacZ expression in wt vs DELTArim101 was monitored in the indicated strains in mid-log phase grown in YEPD medium. Genes positively regulated (1):
FUS1

RT-PCR - wt vs TF mutant (indirect evidence; Chavel 2010, PMID 20333241). Strain SIGMA1278b. Condition: wt vs DELTArim101: total RNA was isolated from 25 ml cultures grown in YEP GAL for 8h. Genes positively regulated (1):
MSB2

RT-PCR - wt vs TF mutant (indirect evidence; Chavel 2010, PMID 20333241). Strain SIGMA1278b. Condition: wt vs DELTArim101: total RNA was isolated from 25 ml cultures grown in YEP GAL for 8h. Genes negatively regulated (1):
FLO11

Northern blot - wt vs TF mutant (indirect evidence; Nishizawa 2010, PMID 20382759). Strain S288c. Condition: SD medium. Genes positively regulated (3):
ENA2, YPS6, CWP1

Northern blot - wt vs TF mutant (indirect evidence; Nishizawa 2010, PMID 20382759). Strain S288c. Condition: SD medium. Genes negatively regulated (2):
NRG1, RIM8

Western blot - wt vs TF mutant (indirect evidence; Pérez 2010, PMID 20641016). Strain S288c. Condition: Calcofluor white. Genes positively regulated (1):
SLT2

Western blot - wt vs TF mutant (indirect evidence; Pérez 2010, PMID 20641016). Strain S288c. Condition: YPD medium; mid-log phase. Genes positively regulated (2):
SLT2, SKT5

Western blot - wt vs TF overexpression (indirect evidence; Sarode 2011, PMID 21908597). Strain S288c. Condition: SD medium. Genes positively regulated (1):
FLO11

Northern blot - wt vs TF mutant (indirect evidence; Scherz 2014, PMID 25009170). Strain S288c. Condition: DELTArim101 grown for 96 hr in square 120-mm · 120-mm Petri dishes in Synthetic complete (SC) media and amino acids: adenine sulfate 20 mg/liter; uracil 38 mg/liter; Lhistidine 38 mg/liter; L-arginine 38 mg/liter; L-tryptophan 38 mg/liter; L-methoinine 38 mg/liter; L-tyrosine 15 mg/liter; L-leucine 57 mg/liter;L-isoleucine 57 mg/liter; L-lysine 57 mg/liter; L-phenylalanine 48 mg/liter; L-valine 57 . Genes positively regulated (1):
FLO11

Northern blot - wt vs TF mutant (indirect evidence; Pérez-Sampietro 2014, PMID 25239548). Strain S288c. Condition: WT and DELTArim101 cells growing exponentially in YPD liquid medium with and without treatment with 0.1 mM tBOOH for 6h. SNR19 was employed as loading control. Genes positively regulated (1):
VMA2

Northern blot - wt vs TF mutant (indirect evidence; Pérez-Sampietro 2014, PMID 25239548). Strain S288c. Condition: WT and DELTArim101 cells growing exponentially in YPD liquid medium and then treated with 2 mM selenite for 3h or 6h. SNR19 was employed as loading control. Genes positively regulated (2):
FTR1, FET3

Northern blot - wt vs TF mutant (indirect evidence; Pérez-Sampietro 2014, PMID 25239548). Strain S288c. Condition: WT and DELTArim101 cells growing exponentially in YPD liquid medium with and without treatment with 3 mM selenite for 3h and 6h. SNR19 was employed as loading control. Genes positively regulated (1):
VMA4

Western blot - wt vs TF mutant (indirect evidence; Serra-Cardona 2014, PMID 25266663). Strain S288c. Condition: Cells were subjected to pH 8.0 for 90, 120, 180 min followed by immunoblotting using anti-HA antibodies to reveal HA-tagged Pho89. Genes positively regulated (1):
PHO89

Western blot - wt vs TF mutant (indirect evidence; Laskar 2015, PMID 25384977). Strain S288c. Condition: Cells carrying the empty vector vs the Hsp82 overexpression plasmid (SLY77), with anti-Sir2 antibodies, SC medium. Genes positively regulated (1):
SIR2

Northern blot - wt vs TF mutant (indirect evidence; Nishizawa 2015, PMID 25582350). Strain S288c. Condition: Yeast cells grown at log phase were collected and then suspended in SD medium at pH 8, supplemented with appropriate nutrients, and incubated at 30.C for 3 h before their RNA was isolated. Genes positively regulated (2):
CLN2, CLB2

Northern blot - wt vs TF mutant (indirect evidence; Nishizawa 2015, PMID 25582350). Strain S288c. Condition: Yeast cells grown at log phase were collected and then suspended in SD medium at pH 5, supplemented with appropriate nutrients, and incubated at 30.C for 3 h before their RNA was isolated. Genes positively regulated (1):
CLN3

Western blot - wt vs TF mutant (indirect evidence; Herrador 2015, PMID 25851600). Strain S288c. Condition: Cells with RIM8-HA were grown in SD medium to mid log phase (fial pH 3.5), and protein extracts were immunoblotted with anti-HA (top) or anti-actin (bottom) antibodies. Genes negatively regulated (1):
RIM8

Western blot - wt vs TF mutant (indirect evidence; Marqués 2015, PMID 25934176). Strain S288c. Condition: Strains treated with 0.5 M NaCl for 20 min harbouring a genomic integration of the GFP coding sequence at the ENA1 C-terminus. Genes positively regulated (1):
ENA1

Northern blot - wt vs TF mutant (indirect evidence; Mattiazzi Ušaj 2015, PMID 26067383). Strain S288c. Condition: Cells grown in YPD medium with zinc depletion (specific GFP probe). Genes negatively regulated (1):
ZRT1

RT-PCR - wt vs TF mutant (indirect evidence; Read 2016, PMID 26751950). Strain S288c. Condition: Cells were grown in standard YPD media to mid-log phase in YPD before RNA isolation. Genes positively regulated (1):
AQY2

Western blot - wt vs TF mutant (indirect evidence; Anton 2017, PMID 29021337). Strain CRM67 (W303, mat a, (leu2-3,112 trp1-1 can1-100 ura3-1 ade2-1 his3-11,15)). Condition: Levels of Ena1-GFP from its endogenous locus after Indirect of the constitutively processed Rim101C [Lamb et al.,2001] from the pRS315 plasmid. WT cells were grown O/N in selective SD (2% glucose, 0.7% Difco yeast nitrogen base without amino acids supplemented with the appropriate amino acids) media and refreshed in YPD media for 2 h. Genes positively regulated (1):
ENA1

Western blot - wt vs TF mutant (indirect evidence; Anton 2017, PMID 29021337). Strain CRM2268 (W303, mat a, chs5DELTA. Condition: Levels of Ena1-GFP from its endogenous locus after Indirect of the constitutively processed Rim101C [Lamb et al.,2001] from the pRS315 plasmid. DELTAchs5 cells were grown O/N in selective SD (2% glucose, 0.7% Difco yeast nitrogen base without amino acids supplemented with the appropriate amino acids) media and refreshed in YPD media for 2 h. Genes positively regulated (1):
ENA1

RT-PCR - wt vs TF mutant (indirect evidence; Zhao 2018, PMID 29301906). Strain SK1. Condition: Up to 4h sporulation induced by rapamycin. Genes negatively regulated (1):
SMP1

Western blot - wt vs TF mutant (indirect evidence; Zhao 2018, PMID 29301906). Strain SK1. Condition: Up to 4h sporulation induced by rapamycin. Genes negatively regulated (1):
SMP1

RT-PCR - wt vs TF mutant (indirect evidence; Zhao 2018, PMID 29301906). Strain SK1. Condition: 6h sporulation induced by rapamycin, ndi1DELTA cells. Genes positively regulated (1):
IME1

lacZ - wt vs TF mutant (indirect evidence; Yan 2020, PMID 32891431). Strain BY4741. Condition: YPD medium. Genes positively regulated (1):
PMR1

lacZ - wt vs TF mutant (indirect evidence; Yan 2020, PMID 32891431). Strain BY4741. Condition: YPD medium supplemented with 0.2M CaCl2. Genes positively regulated (1):
PMR1

LacZ - WT vs. TF double mutant (indirect evidence; Yan 2020, PMID 32891431). Strain BY4741. Condition: YPD medium. Genes negatively regulated (2):
PMR1, PMC1

LacZ - WT vs. TF double mutant (indirect evidence; Yan 2020, PMID 32891431). Strain BY4741. Condition: YPD medium supplemented with 0.2M CaCl2. Genes negatively regulated (2):
PMR1, PMC1

lacZ - wt vs TF mutant (indirect evidence; Yan 2020, PMID 32891431). Strain BY4741. Condition: YPD medium supplemented with 0.2M CaCl2. Genes negatively regulated (1):
PMC1

RT-PCR - wt vs. TF mutant (indirect evidence; Vandermeulen 2022, PMID 34982769). Strain PC538. Condition: YPD  48h, 30. Genes positively regulated (2):
FLO11, SFG1

RT-PCR - wt vs. TF mutant (indirect evidence; Vandermeulen 2022, PMID 34982769). Strain PC538. Condition: YPGAL 48h, 30. Genes positively regulated (2):
FLO11, SFG1

RT-PCR - wt vs TF mutant (indirect evidence; PMID 39817510). Strain CPY916. Condition: YPD medium. Genes negatively regulated (1):
RPS9A

RT-PCR - wt vs TF mutant (indirect evidence; PMID 39817510). Strain CPY916. Condition: 0.5% KOAc Sporulation medium. Genes negatively regulated (1):
RPS9A

RT-PCR - wt vs TF mutant (indirect evidence; PMID 39817510). Strain CPY916. Condition: YPD medium - Stationary phase. Genes negatively regulated (1):
RPS9A

lacZ - wt vs TF mutant (indirect evidence; Su 1993, PMID 8367297). Strain S288c. Condition: KAc medium. Genes positively regulated (1):
IME2

His3 - wt vs TF mutant (indirect evidence; Su 1993, PMID 8367297). Strain S288c. Condition: SC plates lacking histidine. Genes positively regulated (1):
IME1

lacZ - wt vs TF mutant (indirect evidence; Bogengruber 1998, PMID 9874208). Strain S288c. Condition: YPD medium; mid-log phase. Genes positively regulated (2):
DIT2, DIT1

Microarray analysis - WT vs TF Deletion (indirect evidence; Reimand 2010, PMID 20385592). Strain BY4741; S288C; R1158. Condition: Standard YPD conditions Dataset ewxtracted from The Longhorn Array Database (LAD). Transcription factor gene deletion. Genes positively regulated (249):
FES1, OPY1, ICS2, AMN1, EHT1, GPX2, APM3, PHO89, FUS1, RVS161, YCR049C, ARE1, YCR050C, CDC39, YCR102C, YDL241W, GLT1, NAT1, GPD1, ALT2, KIN1, INO2, YDR133C, HMO1, ATC1,
YDR209C, CPP2, GCD6, HEL2, YDR274C, RNH202, RSC3, GIC2, SBE2, MFA1, UTR2, RAD23, MNN1, TIR1, SMB1, ALD5, MET6, UBC6, AST2, EMP47, GYP8, SMC2, YGL176C, TAF6, MPC1,
OCH1, AGA2, LEU1, LST7, PIL1, DBF2, YGR117C, YGR130C, LSB1, YGR137W, SKN1, ZPR1, CRM1, YGR237C, APL6, FOL2, BIO2, RIM101, NEM1, GPA1, YSC83, ARG4, GGA2, YCK1, PPX1,
BAT1, YHR214W, YHR214W-A, UBP7, FKH1, AGE2, EMA17, BAR1, SGN1, MGA2, ACO2, ELO1, ILV3, IME1, HXT16, URA1, LOS1, OAC1, GFA1, CWP1, MMO1, PHD1, UGP1, OSH6, HSP104,
DPS1, RTT109, MLO50, ARP6, HOG1, USB1, CKI1, TOS4, CPR6, YLR217W, GPN3, EXG1, YLR345W, URA4, RPN13, MAG2, CNA1, RPS1A, FPR4, SST2, ERO1, RPS1B, RSE1, SRC1, RCO1,
AIP1, ILV2, HFD1, GAT2, PSO2, EAR1, SPT21, HSC82, DML1, ERG8, PEP5, RNH1, RNA1, BCH1, FAA4, HOR7, PRM15, YKU70, FET4, YMR321C, SKP2, SEC21, PIK1, YNL266W, PDR17,
RHO5, POL1, RHO2, END3, YDJ1, YNL058C, YNL057W, COG5, SFB2, SIS1, VPS27, SEC12, CPR8, AGA1, LYS9, FRE4, COS10, ENB1, NOP8, RIB4, SMF1, ZEO1, NDJ1, IZH4, WRS1,
MDM20, RTG1, ARG1, SIL1, GAS5, YOL029C, YOL014W, CSI2, STI1, HIR2, CKB2, WHI2, DBP5, ETT1, MSA1, GYP1, UFE1, SKI7, PTC5, BFR1, NPT1, YOR225W, ISU2, RPN8, FAA1,
MYO2, GDH1, ATF1, SAM4, APM1, CLN2, HSP82, RKM1, TRE1, SPT14, NIP100, MEX67, CDC60, PRM4, FRK1, GIP3, TFB2, VPS30, IDI1, PEX25, GLR1, BRO1, SEN54, ATP4, GCR1,
UBP16, SWI1, SEC8, ARO7, JID1, NOT5, GDH3, YAR064W, AST1, TEC1, PEP8, YDR210C-C, YDR210W-A, YOL103W-A, YOR192C-A, YOR343W-B, YOR343W-A, YBL005W-A, YBL101W-A, YFL002W-B, YHR214C-C, YLR410W-B, YOR192C-B, YPR158W-B

Microarray analysis - WT vs TF Deletion (indirect evidence; Reimand 2010, PMID 20385592). Strain BY4741; S288C; R1158. Condition: Standard YPD conditions Dataset ewxtracted from The Longhorn Array Database (LAD). Transcription factor gene deletion. Genes negatively regulated (243):
SMP1, YPC1, MBA1, FTH1, MRPL37, YCL076W, FYV5, AGP1, CIT2, IMG1, IMG2, VCX1, YET3, BSC1, GCV1, PST2, RPS13, ILT1, TVP15, MRX14, CCC2, PHM6, MRP1, TSA2, MRPL28,
HSP31, SIT1, PRB1, SOM1, PCM1, VMA3, VAB2, CHO1, FCY2, HMF1, FCY21, FTR1, SNZ3, SEC53, BNA6, ZRT1, SUA5, YGL072C, MNP1, RIM8, SCW11, ERG4, UGA1, ERG25, COX18,
SPT4, YGR064W, TOM20, THI4, CRH1, TDH3, YCH1, YHB1, MIC26, ERV29, ARN2, ARN1, DUR3, MRP4, CPR2, SPL2, DSE2, MRPL6, CTR2, EGD2, CRG1, YIL165C, COA1, QDR2, PRM5,
POR2, DPH1, YIL100W, AVT7, AIM19, MAM33, DFG10, APQ12, TIM17, YJL119C, YJL118W, SYS1, TDH2, VPS55, HOC1, MIR1, TMH11, RSM7, TIM8, BAT2, DAN1, YKL202W, ACP1, YKL153W, HOT13,
TOA2, MDM35, MRP17, GMH1, PAM17, MRPL20, PTR2, PCK1, YLL053C, AQY2, FRE6, ENT4, COX17, SMF3, EMA19, ERG3, TIS11, YLR140W, ASP3-1, ASP3-2, ASP3-3, YLR179C, MSS51, QRI5, FRE1,
THI7, RSO55, ACO1, CIS1, DIC1, YLR349W, TAL1, ATG33, SKI2, DIF1, CAR2, GMC2, YML131W, PHO84, ATR1, CPR3, APT1, MIX17, PLB2, RCH1, BUB2, FET3, SOV1, DDR48, YMR173W-A,
GCV2, SPG5, ICY1, ZRC1, RSN1, URA10, SCS7, PRC1, YMR304C-A, SCW10, YMR316C-B, YMR317W, SNO4, SNO2, SNZ2, BOR1, GOR1, ALP1, ATX1, SIN4, MER1, YNL208W, YNL184C, FPR1, ESBP6,
TOM7, YNL046W, IDH1, KTR5, YNL028W, ASI3, TIM23, MRPS12, RSM19, HOL1, BIO5, DSE4, YNR071C, HPF1, FRE7, PFK27, YGK3, YOL118C, DDR2, PFA4, TOM6, NRT1, ATX2, SFL1, THI72,
YOR238W, RDL1, MCH5, SLY41, FRE3, FIT2, FIT3, YOR389W, FEX1, HSP32, YPL278C, YPL277C, YAH1, YPL251W, RBD2, VMA11, YPL229W, PGC1, RTC6, CUP9, COX10, OYE3, PEP4, ISU1, MGR2,
YPL088W, HTC1, ECM23, CTF19, IRC15, AIM45, YPR050C, YPR053C, YAL045C, GCV3, ERP1, FUI1, GRX7, TIP1, PRY1, NET1, MRPL8, ECM19

RNA-seq analysis - WT vs TF Deletion (indirect evidence; Read 2016, PMID 26751950). Strain BY4742. Condition: Cells were grown in 100 ml of CSD (Chelex-treated synthetic defined medium) containing <100 nM of zinc. Cells were inoculated from overnight cultures into CSD at an initial OD600 = 0.01 and grown to mid-log phase (OD600 ≈ 0.5) before RNA isolation. Genes positively regulated (216):
FLO9, NHP6B, YBR090C, PHO3, RPS9B, RPL21A, YBP1, PYC2, COS2, HMLALPHA1, YCL042W, PMP1, RPS14A, MATALPHA1, YCR041W, FIG2, COS7, THI13, OST4, RPL41A, UBC9, RPS29B, TRP1, ENA5, ENA2,
SAC6, HTA1, PMP3, HXT7, HXT6, RPL12A, PMP2, SBH2, ISD11, SBH1, RPS8B, COS4, THI5, CDC4, RPL2A, OST5, RPL28, RPL7A, RPL30, RPL26B, ACB1, TPO2, TDH3, IMA1, COS6,
COS8, HXT4, HXT1, EPT1, RPS4B, FLO5, YHR214W, PHO12, IMD2, VTH1, IMA3, SUC2, RPL40A, RPL16A, COX5B, RPS24B, EMA17, RPL2B, YIL014C-A, VTH2, HXT9, REE1, TDH2, TIM8, RPS4A,
THI11, COS5, PIR1, CWP2, TEF4, RPL14A, RPL40B, GEX2, RPS0B, ASP3-1, ASP3-2, ASP3-3, ASP3-4, RPS28B, MID2, RPL26A, VPS38, IMD3, COS3, HUG1, RPS17A, ASC1, RPS16A, ALD2, RPL20A,
HOR7, ADH2, YMR321C, COS1, THI12, SSB2, CPT1, AVT4, TOM7, RPL16B, RPL9B, YNL034W, YNL018C, SPO1, AGA1, AIF1, IMA2, RPL18A, HRD1, RPL20B, SAR1, RPL7B, RTC6, SPT14, RPL21B,
SGF11, YOP1, NHP6A, TMH18, PIN3, TPO3, OPT2, SGE1, PRM9, YAR066W, YAR068W, PHO11, RPL23A, COA3, NFT1, YBR219C, YCR024C-B, RDN18-2, RDN25-2, YDR098C-B, YDR098C-A, YDR210C-C, YDR261C-C, YDR316W-A, YDR365W-B,
YDR365W-A, YDR524C-B, ITS2-1, YER137C-A, YER159C-A, YAR010C, YGR027W-A, YGR161C-C, RDN58-2, YIL082W-A, YJR028W, DPI8, YJR026W, RDN37-2, TAR1, YLR154C-G, YLR157C-A, YLR227W-B, YLR227W-A, YLR256W-A, YLR285C-A, SNR189, ERI1, YML039W, YML040W,
CMC4, SNR10, YNL054W-A, YOL103W-A, YOR142W-A, SNR13, ITS1-1, YPL257W-A, YPR158C-D, LSR1, SPO24, YPR137C-B, YPR137C-A, YPR158C-C, YPR158W-A, YBR012W-A, SNR128, SNR30, SNR33, SNR35, SNR37, SNR45, SNR5, SNR64, SNR74,
SNR76, SNR8, SNR9, YHR214C-C, YML045W-A, YMR051C, RPR1, SCR1, SRG1, YDR524W-C, YGL194C-A, YPR170W-B, RDN58-1, RDN5-2, RDN18-1, RDN25-1

RNA-seq analysis - WT vs TF Deletion (indirect evidence; Read 2016, PMID 26751950). Strain BY4742. Condition: Grown to mid-log phase in standard YPD media. Transcription factor gene deletion. Genes positively regulated (216):
FLO9, NHP6B, YBR090C, PHO3, RPS9B, RPL21A, YBP1, PYC2, COS2, HMLALPHA1, YCL042W, PMP1, RPS14A, MATALPHA1, YCR041W, FIG2, COS7, THI13, OST4, RPL41A, UBC9, RPS29B, TRP1, ENA5, ENA2,
SAC6, HTA1, PMP3, HXT7, HXT6, RPL12A, PMP2, SBH2, ISD11, SBH1, RPS8B, COS4, THI5, CDC4, RPL2A, OST5, RPL28, RPL7A, RPL30, RPL26B, ACB1, TPO2, TDH3, IMA1, COS6,
COS8, HXT4, HXT1, EPT1, RPS4B, FLO5, YHR214W, PHO12, IMD2, VTH1, IMA3, SUC2, RPL40A, RPL16A, COX5B, RPS24B, EMA17, RPL2B, YIL014C-A, VTH2, HXT9, REE1, TDH2, TIM8, RPS4A,
THI11, COS5, PIR1, CWP2, TEF4, RPL14A, RPL40B, GEX2, RPS0B, ASP3-1, ASP3-2, ASP3-3, ASP3-4, RPS28B, MID2, RPL26A, VPS38, IMD3, COS3, HUG1, RPS17A, ASC1, RPS16A, ALD2, RPL20A,
HOR7, ADH2, YMR321C, COS1, THI12, SSB2, CPT1, AVT4, TOM7, RPL16B, RPL9B, YNL034W, YNL018C, SPO1, AGA1, AIF1, IMA2, RPL18A, HRD1, RPL20B, SAR1, RPL7B, RTC6, SPT14, RPL21B,
SGF11, YOP1, NHP6A, TMH18, PIN3, TPO3, OPT2, SGE1, PRM9, YAR066W, YAR068W, PHO11, RPL23A, COA3, NFT1, YBR219C, YCR024C-B, RDN18-2, RDN25-2, YDR098C-B, YDR098C-A, YDR210C-C, YDR261C-C, YDR316W-A, YDR365W-B,
YDR365W-A, YDR524C-B, ITS2-1, YER137C-A, YER159C-A, YAR010C, YGR027W-A, YGR161C-C, RDN58-2, YIL082W-A, YJR028W, DPI8, YJR026W, RDN37-2, TAR1, YLR154C-G, YLR157C-A, YLR227W-B, YLR227W-A, YLR256W-A, YLR285C-A, SNR189, ERI1, YML039W, YML040W,
CMC4, SNR10, YNL054W-A, YOL103W-A, YOR142W-A, SNR13, ITS1-1, YPL257W-A, YPR158C-D, LSR1, SPO24, YPR137C-B, YPR137C-A, YPR158C-C, YPR158W-A, YBR012W-A, SNR128, SNR30, SNR33, SNR35, SNR37, SNR45, SNR5, SNR64, SNR74,
SNR76, SNR8, SNR9, YHR214C-C, YML045W-A, YMR051C, RPR1, SCR1, SRG1, YDR524W-C, YGL194C-A, YPR170W-B, RDN58-1, RDN5-2, RDN18-1, RDN25-1

Systematic name: YHL027W
Product: alkaline-responsive transcriptional regulator RIM101
